Physiome JSim model: Comp2.Binding_0

MODEL NUMBER: 0159 MODEL NAME: Comp2.Binding SHORT DESCRIPTION: Models two compartments with a single substance passively exchanging between the two compartments, plus first order binding to solute Z to form ZC, both of which are confined to V1. END OF MODEL FIGURE:
+----------+ +----------+ | C1 | PS | C2 | |Z+C1<->ZC |<-------->| | | V1 | | V2 | +----------+ +----------+
DETAILED DESCRIPTION:
This is a model of two compartments, one with volume V1 and initial concentration C10, and the other with volume V2 and concentration C20. The two compartments exchange material at a rate PS. PS is the product of the permeability multiplying the surface area. The exchange is passive and equal in both directions in this model. In this newer version, built upon model #245 in the JSim library at www.physiome.org, is a first order binding site Z in V1. It still contains the analyticC1 and ..C2 from the parent model the time course in the absence of a binding site, and which track the solutions for C1 and C2 whenthere is no binding substance, Ztot= 0.
Par Set KdDown: With Kd for binding = 10 mM and Ztot =10 mM, and initial values of C1 and C2 at 20 and 2 mM, there is a rapid early rise in the bound form ZC (blue) in the first 0.3 s, after which it drops toward its final steady state level. C1 and C2 take smooth routes to the final equilibrium level, necessarily below the level reached in the absence of the binding site (black and red lines). Running the loops, lowering the Kd for the site from 100 to 10^-3 mM: at Kd = 100 mM, the affinity is low, and the model solutions for C1 and C2 are just a little lower than for the result with Ztot=0, But with higher affinities, Kds down to 1e-3, the final concentrations are lowered to about half as high, but no further. No further because ZC almost = Ztot, i.e. all the binding sites are filled. To lower the concentrations more requires increasing Ztot. Why just from 10 mM to 6.5 mM? Because with the inital conditions of Kd =10 mM and C1 = 20 mM and C2 = 2 mM,i.e. there was not enough binder, Z, to soak up even half of C1 when more C entered V1 from V2 via the PS = 0.1 ml/sec.
ParSet ZtotUp: Using parameter values as for Par Set KdDown, the effect of increasing the binding capacity is readily predicable; The early peak in ZC around 0.3 sec remains evident at all levels, a consequence of the combination of PS, the V's and the kon. The dot-dot curves are for the highest Ztot, = 40 mM (blue) and the lowest equilibrium concentration of unbound C1 (black dot-dot at about 3.7 mM), and the lowest C2 (red dot-dot) equilibrating with C1 at 3.7 mM. Summary, higher Ztot has little effect on the time to equilibrate, but lowers the free equilibirum concentrations unidirectionally with the increase.
KEY WORDS: Course, compartment, compartmental, tutorial, exchange, multiple compartments, flux, steady state, binding kinetics, buffering
REFERENCES: None.
REVISION HISTORY: Author JBB,190823: Plagerizing the basic model #245 of a 2-compartment system to add the binding solute.
When citing JSim please use this reference: Butterworth E, Jardine BE, Raymond GM, Neal ML, Bassingthwaighte JB. JSim, an open-source modeling system for data analysis [v3; ref status: indexed, http://f1000r.es/3n0] F1000Research 2014, 2:288 (doi: 10.12688/f1000research.2-288.v3)


Rules and equations
- d(C2)/dt = PS / V2 * (C2 - C1) * (-1)
- Z = Ztot - ZC
- d(ZC)/dt = konZ * C1 * Z - koffZ * ZC
- analyticC1 = 1 / (V1 + V2) * (C20 * V2 + C10 * V1 + V2 * (C10 - C20) * Exponential)
- analyticC2 = 1 / (V1 + V2) * (C20 * V2 + C10 * V1 - V1 * (C10 - C20) * Exponential)
- Exponential = exp(PS * (V1 + V2) * time / (V1 * V2) * (-1))
- Caverage = (V1 * (C1 + ZC) + V2 * C2) / (V1 + V2)
- MassTotC = V1 * (C1 + ZC) + V2 * C2
- koffZ = KdZ * konZ
- d(C1)/dt = PS / V1 * (C2 - C1) - konZ * C1 * Z + koffZ * ZC

Parameters
C20 = 0.5 mM; ZC = 0 mM; V2 = 0.15 ml; V1 = 0.05 ml; PS = 5 ml/s; ZC0 = 0.2 mM; Z0 = 0.2 mM; KdZ = 1 mM; C10 = 1.5 mM; C2 mM; C1 mM; konZ = 1 1/(mM*s)
Ztot = 1 mM

Initial assignments
- C2 = C20
- C1 = C10